ST7-AS2 (Homo sapiens): relations recorded in Comparative Toxicogenomics Database

ST7-AS2 is affected by malathion [PMID 37047231]; sodium arsenite [PMID 29301061]; triclosan [PMID 30510588].